# hsa-miR-186-5p

Organism: Homo sapiens
Source: DIANA-TarBase

Experimentally supported targets (339):
MARCHF7, OSBPL3, TBC1D20, APAF1, TET3, ARAP2, MAP4, DENND4A, NMT1, PRKRA, SLC71A1, CCNT1, DCAF12, SNX13, PAFAH1B2, TRUB1, CBX5, TRAPPC8, APLF, MSN, OTUD4, MED10, HYCC2, F11R, PLEKHG3,
PDLIM5, INO80D, HSP90AB1, NDFIP1, NCOA2, FAM199X, PRKAR1A, STT3A, RANBP2, CNOT6, AKIRIN1, VIRMA, PPP1CB, RC3H2, DCK, PSRC1, FER, EEA1, TMEM127, GATAD2B, TNRC6B, DDR1, GNL2, SLC25A13, SLCO5A1,
CHURC1, TWIST2, CSNK1A1, MME, B4GALT5, BCLAF1, BTBD3, MED13, KNSTRN, TOP6BL, CYSLTR1, SDE2, TMEM123, SAP30L, FOSL1, AP3M1, CRYBG1, PIK3CB, ASXL2, C1orf115, PHACTR2, MTMR12, SLF1, SAMD8, CSDE1,
DDX21, SLC16A7, PCDHGC3, SOX9, DDX6, CLINT1, HERPUD2, CCND1, HPS5, ITGB8, BTF3L4, WASHC4, TENT2, ZNFX1, AKAP9, ASNS, LDLRAD4, NIPBL, HOMEZ, ST6GAL1, CAMK4, FNBP4, RBFOX2, MAP3K20, ZNF512B,
CYCS, CFAP97, RBM10, BUB1, WDFY3, SNX6, FRS2, HLA-DQA1, IQCB1, REV3L, PLP2, TBC1D19, IPO8, NAA50, JARID2, NAA16, RAB22A, IL1A, TNPO1, SAT1, PPM1D, BRWD1, BMP2K, COPA, C9orf72,
WDR48, GSTCD, YPEL5, IRF8, THYN1, TBX3, MRPL19, CHD9, TRHDE, PNPO, ZC3H12C, GOLGA7, ACTR10, ZKSCAN2, EPG5, LRATD2, RPL29, ARHGAP35, UCHL1, MYB, ZC3H7A, SVIP, LHFPL2, PEX2, GOLGA4,
PTP4A2, USP9X, CDK6, PDIK1L, CELF1, METTL21A, COTL1, ARFGEF1, KDSR, EPB41L2, TLN1, SDHAF2, GUCY1A1, REL, ZNF792, ZSCAN29, HAPSTR1, SANBR, GP2, NEDD9, DIAPH1, ANO5, PDP2, CRK, PRNP,
SLK, SUSD6, ABR, PDCD10, SMUG1, GET1, ASF1A, PHC3, BTG2, POGZ, CYP51A1, FAABTP, FNBP1, RECK, CXXC5, RAB6A, PTPMT1, LRRC10B, GNB1, GRSF1, H3-3B, POLR1F, RAD54B, EEF2, PICALM,
ATG10, APH1A, CHAC1, GTF3C4, EXOC8, ZNF765, MYADM, GRPEL2, NKAPD1, SAMTOR, TAPBP, BRAF, MICOS10, MBNL2, MOB1B, TNFRSF21, KPNA6, EBAG9, FAM107B, IFIT5, TADA2B, TMED7, CCND2, PIK3R3, SEC23A,
SYT11, FBXO48, DHCR24, RDX, RUFY2, CD80, MPHOSPH8, AKT1S1, KMT2C, JMY, MFHAS1, TMOD1, TLR4, MACROH2A1, PANX1, FAM50A, RICTOR, CNNM4, NR1D2, ZNF266, LMAN1, AP3D1, WDR4, ATL3, IFIT1,
TPRG1, BCOR, CCP110, IL24, TMPRSS2, PDCD5, TM7SF3, SUB1, PTAR1, BRWD3, DUSP3, RCOR1, NKTR, PHACTR4, CASP3, ALOX5AP, ZNF570, PPIG, AFF4, FOXN2, UGCG, PRKAB2, SLC1A2, ZFP36L1, RHOT1,
MACC1, AXL, ACTR3, TCFL5, CSNK1G3, HSP90B1, MAPK8IP1, STK17B, NCKAP1, SERPINB9, HNRNPM, YWHAH, CKAP4, HIPK1, FCRLA, KDELR2, MEX3C, FOXK1, ZBTB4, DEPDC1, GDE1, TXNRD1, WDR77, NAXD, MSL1,
DBN1, CCDC50, PDP1, DCUN1D4, YTHDF2, PPP1R15B, NSD1, C11orf24, RBPJ, MGA, HYCC1, GPR180, TCP1, ARL8B, SRSF11, POU2F1, YLPM1, IFNGR1, DAZAP1, SOCS6, PPP1CC, SRSF6, ZNF484, ATP6V0D1, POGLUT2,
PRDX3, SAMD9L, CDC27, CDC73, SACS, RAB2A, ACTL8, B2M, AGBL3, ZNF138, PLEKHB2, STARD8, SLC4A7, GDI1
